xx (PW000911)

Organism: Homo sapiens
Category: Disease

Proteins:
5'-nucleotidase (NT5E, P21589)

Compounds and other labels in the diagram:
1-Methylhistidine; 5,10-Methenyltetrahydrofolic acid; 5,10-Methylene-THF; NADP; NADPH